Category: bone.marrow
Organism: Homo sapiens
Source: TFcensus, tissue

Members (20):
- CEBPE, ELF4, FLI1, FOS, FOXO3, GFI1, HLX, IRF2, IRF8, KLF1, LYL1, MAX, MXI1, MYB, NFE2, RFX2, RUNX3, STAT5B, TAL1, TFDP1